hsa-miR-203a-3p
Homo sapiens, DIANA-TarBase

Experimentally supported targets (50):
ABI3BP, AHNAK, ARHGAP1, ATXN2, BIRC2, C12orf75, CALCOCO2, CAND1, CDCP1, CLIC1, DOCK1, DUSP3, EXOC2, FARP1, FMR1, GLI3, GREM1, ICE1, IL6ST, ITGA2, KIAA1549L, KLF13, MARCHF7, MID2, NUCLEOLIN,
NUFIP2, PNRC2, PPP1R12A, PTPN1, PURB, PXDN, RAB14, RABGAP1, RIF1, RND3, SEC61A1, SEPTIN2, SFPQ, SLIT2, SMURF2, SOD2, SPARC, TBX3, TXNRD1, ZBED6, ZCCHC3, ZFAND5, ZMYM2, ZNF217, ZNF281
